MetaCyc pathway: mycocyclosin biosynthesis

2 reactions in ModelSEED biochemistry, ordered through shared intermediates.

1. rxn42797 | unnamed reaction | 2 Charged-TYR-tRNAs <=> 2 TYR-tRNAs + Cyclo(L-tyrosyl-L-tyrosyl)
2. rxn42808 | unnamed reaction | O2 + 2 H+ + 2 Reduced-ferredoxins + Cyclo(L-tyrosyl-L-tyrosyl) <=> 2 H2O + 2 Oxidized-ferredoxins + Mycocyclosin | EC 1.14.19.70

Classes: Secondary Metabolite Biosynthesis